Old dogs, new trick: classic cancer therapies activate cGAS
Old dogs, new trick: classic cancer therapies activate cGAS. Seoyun Yum, et al. Cell Res. 2020 Aug;30(8):639-648. PMC7395767, Fig. 1

Abnormal localization of DNA in the cytosol elicits an immune response through the cGAS-STING pathway. Cytosolic DNA derives from exogenous (pathogens and dead cells) and endogenous (genome instability or mitochondrial damage) sources. cGAS binds to DNA in the cytosol and converts ATP and GTP into 2′3′-cGAMP. cGAMP then binds to STING on the ER to trigger STING trafficking to vesicles. cGAMP-bound STING activates the downstream kinases TBK1 and IKK to activate the transcription factors IRF3 and NF-κB, respectively. These transcription factors induce expression of type I IFNs and cytokines, which propagate the immune response in an autocrine and paracrine manner.

Text mining of the figure suggests these Homo sapiens genes: TBK1, IRF3, CGAS
